Relations of Homo sapiens MIR93 in Comparative Toxicogenomics Database, through Pathway Commons
This database curates links between chemicals and genes. Its gene-to-gene pairs are inferred by rule, often only because both genes are linked to the same chemical, so the cited papers may not show a direct effect.

MIR93 has its expression controlled by METTL3 [PMID 33660100].
MIR93 is affected by 17beta-estradiol [PMID 22403704, 23492819]; 17beta-hydroxy-5alpha-androstan-3-one [PMID 25846647]; L-ascorbic acid [PMID 23492819]; N-acetylsphingosine [PMID 20145152]; Resveratrol [PMID 23557933, 24894866]; arsenite(3-) [PMID 22728250]; biphenyl-4-amine [PMID 24857880]; bisphenol A [PMID 22403704]; ethanol [PMID 28545106]; formaldehyde [PMID 21147603]; galaxolide [PMID 34687775]; hydrogen peroxide [PMID 26339600]; hydroquinone [PMID 28733890]; isoprene [PMID 31765140]; paracetamol [PMID 28545106]; progesterone [PMID 22950660].
MIR93 is in a complex with METTL3.